Candidate Homo sapiens genes, from OCR of the figure and alias matching: CRBN, DDB1, IRF7, IL2

Caption: Model of CC-122 costimulation of T cells and tumoricidal activity through degradation of Aiolos and Ikaros. Binding of CC-122 to CRBN promotes the interaction with Aiolos and Ikaros to CRL4CRBN leading to their ubiquitination and subsequent proteasomal destruction. Degradation of Aiolos and Ikaros results in costimulation of T cells and anti-DLBCL activity. Ai, Aiolos; Cul4, cullin 4; DDB1, DNA damage binding protein-1; Roc1, regulator of cullins 1; Ub, ubiquitin.
Paper: CC-122, a pleiotropic pathway modifier, mimics an interferon response and has antitumor activity in DLBCL. Patrick R. Hagner, et al. Blood. 2015 Aug 6;126(6):779-789. PMC4528065, F7
Pathway figure: Model of CC-122 costimulation of T cells and tumoricidal activity through degradation of Aiolos and Ikaros
